HRK (harakiri, BCL2 interacting protein (contains only BH3 domain))
Signalling relations curated in SPIKE. Organism: Homo sapiens.

- Member of: BH3 fam (family)
- Upstream: E2F1 activates (+) HRK by transcription regulation. Generated from Curie catalysis cre953 and reaction () [Calzone 2008, PMID 18319725]
- Downstream: HRK inhibits (-) BCL2L1 by physical interaction [Inohara 1997, PMID 9130713]
- Downstream: HRK inhibits (-) BCL2 by physical interaction [Inohara 1997, PMID 9130713]
- Interacts with: BCL2L1 (Y2H) [PMID 17145710]; BCL2L2 (Y2H) [PMID 17145710]; C1QBP (IP) [PMID 16713569]